bromfenac
Homo sapiens, Comparative Toxicogenomics Database, MeSH C053083

Bromfenac results in increased expression of mRNA:
- BMP6, CXCL8, EREG, IL1A, IL1B, MET, PTGS2, SLPI (PMID 32816093)

Bromfenac results in decreased activity of protein:
- ABCB11, ABCC2 (PMID 22646477)

Bromfenac results in decreased expression of mRNA:
- SLC7A11 (PMID 32816093)

Interactions in context:
- CYP1A2 protein results in increased metabolism of bromfenac metabolite (PMID 31815452)
- CYP2C19 protein results in increased hydroxylation of bromfenac (PMID 31815452)
- CYP2C8 protein results in increased hydroxylation of bromfenac (PMID 31815452)
- Acetylcysteine affects the reaction [CYP2C9 protein results in increased hydroxylation of bromfenac] (PMID 31815452)
- CYP2C9 protein results in increased hydroxylation of bromfenac (PMID 31815452)
- Glutathione affects the reaction [CYP2C9 protein results in increased hydroxylation of bromfenac] (PMID 31815452)
- CYP3A4 protein results in increased metabolism of bromfenac metabolite (PMID 31815452)
- Mefenamic Acid inhibits the reaction [UGT2B7 protein results in increased metabolism of bromfenac] (PMID 31815452)
- Mefenamic Acid inhibits the reaction [[UGT2B7 protein results in increased metabolism of bromfenac] which results in increased abundance of bromfenac metabolite] (PMID 38331335)
- UGT2B7 protein results in increased metabolism of bromfenac (PMID 31815452, 38331335)
- [UGT2B7 protein results in increased metabolism of bromfenac] which results in increased abundance of bromfenac metabolite (PMID 38331335)

Effects on cell and tissue processes:
- bromfenac results in decreased cellular metabolic process, in Hep G2 Cells (PMID 38331335)
- Mefenamic Acid inhibits the reaction [UGT2B7 protein promotes the reaction [bromfenac results in decreased cellular metabolic process]], in Hep G2 Cells (PMID 38331335)
- UGT2B7 protein promotes the reaction [bromfenac results in decreased cellular metabolic process], in Hep G2 Cells (PMID 38331335)
- Uridine Diphosphate Glucuronic Acid metabolite promotes the reaction [bromfenac results in decreased cellular metabolic process], in Hep G2 Cells (PMID 38331335)
